PLEK
Organism: Homo sapiens
Identifier: P08567
Protein name: Pleckstrin

Regulation collected from pathway and interaction resources:
PRKCA (Protein kinase C alpha type) activates PLEK [BEL-Large-Corpus, HPRD, NetworKIN, PhosphoNetworks, PhosphoSite, SIGNOR, iPTMnet, phosphoELM; PMID 17570479, 7559487, 8615792, 96007467, 15212693]
ACVR1 (Activin receptor type-1) acts on PLEK [HPRD, PhosphoPoint; PMID 15761153]
MYC (Myc proto-oncogene protein) inhibits PLEK [SPIKE; PMID 17093053]
TGFBR1 (TGF-beta receptor type-1) acts on PLEK [HPRD, PhosphoPoint; PMID 15761153]
Signalling regulators without a cited paper, each acts on PLEK: PRKCB, PRKCD, PRKCE, PRKCG [HPRD, PhosphoSite, phosphoELM]
FOXP3 (Forkhead box protein P3) regulates transcription of PLEK [HTRIdb; PMID 20554955]
GATA1 (Erythroid transcription factor) induces transcription of PLEK [ExTRI, NTNU.Curated; PMID 17628529]
Phosphorylation at Ser113 by PRKCA [BEL-Large-Corpus, HPRD, KEA, PhosphoNetworks, PhosphoSite, SIGNOR, phosphoELM; PMID 17570479, 7559487, 8615792, 96007467, 15212693]; PRKCB [HPRD, PhosphoSite, phosphoELM]; PRKCG [HPRD, PhosphoSite, phosphoELM]; PRKCD [HPRD, PhosphoSite, phosphoELM]; PRKCE [HPRD, PhosphoSite, phosphoELM]
Phosphorylation at Thr114 by PRKCA [HPRD, KEA, PhosphoNetworks, PhosphoSite, phosphoELM; PMID 17570479]; PRKCB [HPRD, PhosphoSite, phosphoELM]; PRKCG [HPRD, PhosphoSite, phosphoELM]; PRKCD [HPRD, PhosphoSite, phosphoELM]; PRKCE [HPRD, PhosphoSite, phosphoELM]
Phosphorylation at Ser117 by PRKCA [BEL-Large-Corpus, HPRD, KEA, PhosphoNetworks, PhosphoSite, SIGNOR, phosphoELM; PMID 17570479, 7559487, 8615792, 96007467, 15212693]; PRKCB [HPRD, PhosphoSite, phosphoELM]; PRKCG [HPRD, PhosphoSite, phosphoELM]; PRKCD [HPRD, PhosphoSite, phosphoELM]; PRKCE [HPRD, PhosphoSite, phosphoELM]
Binding partners, no direction known: INPP5A [HPRD, IntAct; PMID 8999861]; PLEK [HINT, HPRD; PMID 16510979, 18034889, 8694752]

Intercellular roles and location: ecm, extracellular, intracellular
NetPath pathways: Thymic stromal lymphopoietin (TSLP)